2-amino-5,6-dihydro-6-methyl-4H-1,3-thiazine
organism not stated, Comparative Toxicogenomics Database, MeSH C093124

2-amino-5,6-dihydro-6-methyl-4H-1,3-thiazine results in decreased activity of protein:
- NOS2 (PMID 11576744)

Interactions in context:
- [2-amino-5,6-dihydro-6-methyl-4H-1,3-thiazine results in decreased activity of NOS2 protein] results in decreased susceptibility to [manganese chloride co-treated with IFNG protein co-treated with TNF protein] (PMID 18041089)
- NFKBIA protein inhibits the reaction [[2-amino-5,6-dihydro-6-methyl-4H-1,3-thiazine results in decreased activity of NOS2 protein] results in decreased susceptibility to [manganese chloride co-treated with IFNG protein co-treated with TNF protein]] (PMID 18041089)
- S-Nitroso-N-Acetylpenicillamine inhibits the reaction [[2-amino-5,6-dihydro-6-methyl-4H-1,3-thiazine results in decreased activity of NOS2 protein] results in decreased susceptibility to [manganese chloride co-treated with IFNG protein co-treated with TNF protein]] (PMID 18041089)
